ubiquitin-conjugating enzyme E2 O
KEGG ortholog K10581
Symbol: UBE2O
EC: 2.3.2.24

[Pathways]
- Ubiquitin mediated proteolysis (map04120)

[Functional classification]
- KEGG Orthology (KO) > Brite Hierarchies > Protein families: genetic information processing > Ubiquitin system
- Enzymes > 2. Transferases > 2.3  Acyltransferases > 2.3.2  Aminoacyltransferases > 2.3.2.24  (E3-independent) E2 ubiquitin-conjugating enzyme
- Ubiquitin system > Ubiquitin-conjugating enzymes (E2) > Ubiquitin-conjugating enzymes

[Genes in model organisms]
- Homo sapiens (human): UBE2O
- Mus musculus (house mouse): Ube2o
- Drosophila melanogaster (fruit fly): CG10254
- Arabidopsis thaliana (thale cress): AT1G53023, AT1G53025, UBC23, PHO2, UBC25
- Rattus norvegicus (rat): Ube2o
- Danio rerio (zebrafish): ube2o
- Oryza sativa japonica (Japanese rice): 107276513, 4324280, 4324290, 4326008, 4338168, 4339579, 4346643

[Cross-references]
- GO: 0061631

[References]
- Zhang X et al. UBE2O negatively regulates TRAF6-mediated NF-kappaB activation by inhibiting TRAF6 polyubiquitination. Cell Res 23:366-77 (2013) PMID:23381138
